Reaction: 5-oxo-L-proline (MNXM722719) = gamma-L-glutamyl-L-cysteine (MNXM735669)
Not balanced or not checked.
Compounds:
- 5-oxo-L-proline (MNXM722719; chebi:58402), C5H6NO3, charge -1, SMILES O=C1CC[C@@H](C(=O)[O-])N1
- gamma-L-glutamyl-L-cysteine (MNXM735669; chebi:58173), C8H13N2O5S, charge -1, SMILES [NH3+][C@@H](CCC(=O)N[C@@H](CS)C(=O)[O-])C(=O)[O-]

The same reaction in each source database:
- ModelSEED: gamma-Glutamylcysteine = 5-Oxoproline

Names: RXNQT-4305.c

Source identifiers: ModelSEED rxn28949
MetaNetX MNXR178616
